O-antigen biosynthesis locus of Streptococcus pneumoniae (PUL0452)

Experimentally studied polysaccharide utilization locus (dbCAN-PUL).
Substrate: O-antigen
Direction: biosynthesis
Organism: Streptococcus pneumoniae
Genome: CR931684.1, 2578-21228
Loci: SPC23B_0001-SPC23B_0023
Evidence: sequence homology analysis, sugar utilization assay, NMR, gas chromatography and mass spectrometry
PMID: 28837839
CAZyme families: GT4,GT2
Paper: Genetic and structural elucidation of capsular polysaccharides from Streptococcus pneumoniae serotype 23A and 23B, and comparison to serotype 23F. 28837839, Carbohydr Res. 2017 Oct 10;450:19-29. doi: 10.1016/j.carres.2017.08.006. Epub 2017 Aug 18.

Streptococcus pneumoniae is a globally important encapsulated human pathogen with approximately 100 different serotypes recognized. Serogroup 23 consists of serotype 23F, present in licensed vaccines, and emerging serotypes 23A and 23B. Here, we report the previously unknown structures of the pneumococcal capsular polysaccharides serotype 23A and 23B determined using genetic analysis, NMR spectroscopy, composition and linkage analysis and Smith degradation (of polysaccharide 23A). The structure of the serotype 23A capsular polysaccharide is: -->4)-beta-D-Glcp-(1-->3)-[[alpha-L-Rhap-(1-->2)]-[Gro-(2-->P-->3)]-beta-D-Galp-(1-->4)]-beta-L-Rhap-(1-->. This structure differs from polysaccharide 23F as it features a disaccharide backbone and the di-substituted beta-Gal is linked to beta-Rha as a side chain. This is due to the different polymerization position catalysed by the unusually divergent repeat unit polymerase Wzy in the 23A cps biosynthesis locus. Steric crowding in 23A, confirmed by molecular models, causes the NMR signal for H-1 of the di-substituted 2,3-beta-Gal to resonate in the alpha-anomeric region. The structure of the serotype 23B capsular polysaccharide is the same as 23F, but without the terminal alpha-Rha: -->4)-beta-D-Glcp-(1-->4)-[Gro-(2-->P-->3)]-beta-D-Galp-(1-->4)-beta-L-Rhap-(1-->. The immunodominant terminal alpha-Rha of 23F is more sterically crowded in 23A and absent in 23B. This may explain the reported typing cross reactions for serotype 23F: slight with 23A and none with 23B.

Genes in order:

SPC23B_0004 (wzg), 2578-4032 (+)
SPC23B_0005 (wzh), 3986-4765 (+)
SPC23B_0006 (wzd), 4774-5466 (+): transporter, TC 8.A.3.2.3
SPC23B_0007 (wze), 5476-6165 (+): transporter, TC 8.A.3.2.2
SPC23B_0008 (wchA), 6180-7541 (+): transporter, TC 9.B.18.1.2
SPC23B_0009 (wchF), 7528-8751 (+): CAZyme, GT4
SPC23B_0010 (wzy), 9052-10239 (+)
SPC23B_0011 (wchV), 10249-11217 (+): CAZyme, GT2 + GT2_Glycos_transf_2
SPC23B_0012 (wchW), 11224-12462 (+)
SPC23B_0013 (wzx), 12455-13843 (+)
SPC23B_0014 (wchX), 13840-14994 (+)
SPC23B_0015 (gtp1), 15030-16058 (+)
SPC23B_0016 (gtp2), 16074-16778 (+)
SPC23B_0017 (gtp3), 16775-17626 (+)
SPC23B_0018 (rmlA), 17786-18655 (+)
SPC23B_0019 (rmlC), 18656-19249 (+)
SPC23B_0020 (rmlB), 19262-20311 (+)
SPC23B_0021 (rmlD), 20377-21228 (+)